MNXR172018: 6,7-dihydropteridine reductase

Reaction: 6,7-Dimethyl tetrahydropterin (MNXM1099594) + NAD(+) (MNXM8) = Quinonoid 6,7-dimethyl dihydropterin (MNXM1099595) + NADH (MNXM10)
Not balanced or not checked.
Compounds:
- 6,7-Dimethyl tetrahydropterin (MNXM1099594; sabiorkM:29849)
- NAD(+) (MNXM8; chebi:57540), C21H26N7O14P2, charge -1, SMILES NC(=O)C1=CC=C[N+]([C@@H]2O[C@H](COP(=O)([O-])OP(=O)([O-])OC[C@H]3O[C@@H](N4C=NC5=C4N=CN=C5N)[C@H](O)[C@@H]3O)[C@@H](O)[C@H]2O)=C1
- Quinonoid 6,7-dimethyl dihydropterin (MNXM1099595; sabiorkM:29850)
- NADH (MNXM10; chebi:57945), C21H27N7O14P2, charge -2, SMILES NC(=O)C1=CN([C@@H]2O[C@H](COP(=O)([O-])OP(=O)([O-])OC[C@H]3O[C@@H](N4C=NC5=C4N=CN=C5N)[C@H](O)[C@@H]3O)[C@@H](O)[C@H]2O)C=CC1
EC numbers: 1.5.1.34 (6,7-dihydropteridine reductase)

The same reaction in each source database:
- SABIO-RK 14107: NADH + H+ + Quinonoid 6,7-dimethyl dihydropterin = NAD+ + 6,7-Dimethyl tetrahydropterin
